Cell signalling during Dictyostelium development.(a) The asexual life cycle of D
The Evolution of Aggregative Multicellularity and Cell–Cell Communication in the Dictyostelia. Qingyou Du, et al. J Mol Biol. 2015 Nov 20;427(23):3722-3733. PMC5055082, F2

Cell signalling during Dictyostelium development.(a) The asexual life cycle of D. discoideum. (b) Cell signalling mechanisms. The schematic shows the signals (in red) that control the life cycle transitions and the differentiation of amoebae in spores and somatic cell types. The enzymes that synthesise secreted signal molecules are shown in green text, and proteins and small molecules involved in the intracellular signal transduction pathway are in blue text. Blue arrows and t-crosses denote stimulatory and inhibitory effects, respectively. Double blue arrows signify that no components of the signal transduction pathway are known. All pathways are described in detail in the main text. Abbreviations: PSF: prestarvation factor; MPBD: 4-methyl-5-pentylbenzene-1,3-diol; cAMP: 3′-5′-cyclic adenosine monophosphate; CMF: conditioned medium factor; Tgr: transmembrane, IPT, IG, E-set, repeat protein; DIF-1: differentiation inducing factor 1; c-di-GMP: 3′,5′-cyclic diguanylic acid; NH3: ammonia; SDF-2: spore differentiation factor 2; StlA: Steely A; AcaA: adenylate cyclase A; StlB: Steely B; AcgA: adenylate cyclase G; DmtA: des-methyl-DIF-1 methyltransferase; ChlA: chlorination A; DgcA: diguanylate cyclase A; YakA: DYRK family protein kinase; PufA: pumilio RNA-binding protein; PkaC: cAMP-dependent protein kinase, catalytic subunit; CarA: cAMP receptor 1; GtaC: GATA-binding transcription factor C; DimB: transcription factor DIF-insensitive mutant B; RegA: cAMP phosphodiesterase RegA; AcrA: adenylate cyclase R DhkA: histidine phosphatase A; DhkB: histidine kinase B; DhkC: histidine kinase C; DokA: osmosensing histidine phosphatase.
